Curated chemical-gene interactions, Comparative Toxicogenomics Database
Organism: Oncorhynchus mykiss

The compound results in decreased expression of mRNA:
- A2M, AIF1, AKR1D1, APOE, BTD, CATS, CD59, CD80, CFB, CYP2P7, F3A, FGG, FT, HBA1, HGFAC, HPRT1, HPX, KMT2A, LOXE3, MBL-1, TRAF2, UPP1 (PMID 21984479)

The compound results in increased expression of mRNA:
- CHUK, CTSD, ESR1, ESR2, FABP3, GADD45B, GPX4A, MTB, NFKB1, PABPC1B, PSMB7, SDHA, TBP, VTG1, ZRP (PMID 21984479)

The compound binds to protein:
- ER (PMID 21163906)

Compound: perfluorodecanoic acid (MeSH C036567)
